iECO111_1330: Inorganic Ion Transport and Metabolism
Organism: Escherichia coli O111:H- str. 11128
125 reactions and 73 genes.

reaction | equation | compartment | EC | gene rule | PMID
Silver transport out via proton antiport | Silver [cytosol] + H+ [extracellular space] => Silver [extracellular space] + H+ [cytosol] | several | - | cusC and cusF and cusB and cusA | -
Aerobactin reductase | 2 Aerobactin + FADH2 => 2 Aerobactin minus Fe3 + FAD + 2 Fe2+ + 2 H+ | cytosol | - | - | -
Aerobactin secretion (to periplasm) | Aerobactin minus Fe3 [cytosol] + H+ [periplasm] => Aerobactin minus Fe3 [periplasm] + H+ [cytosol] | several | - | - | -
Iron (Fe+2) transport out via proton antiport (periplasm) | Fe2+ [cytosol] + H+ [periplasm] => Fe2+ [periplasm] + H+ [cytosol] | several | - | fieF | -
Iron (II) transport via ABC system (periplasm) | ATP [cytosol] + Fe2+ [periplasm] + H2O [cytosol] => ADP [cytosol] + Fe2+ [cytosol] + H+ [cytosol] + Phosphate [cytosol] | several | - | feoB | -
Iron (II) transport in via proton symport (periplasm) | Fe2+ [periplasm] + H+ [periplasm] => Fe2+ [cytosol] + H+ [cytosol] | several | - | mntH | -
Iron (+2) transport in via permease (no H+) | Fe2+ [periplasm] => Fe2+ [cytosol] | several | - | ygiE | -
Ferroxidase | 4 Fe2+ + 4 H+ + O2 => 4 Iron (Fe3+) + 2 H2O | periplasm | 1.16.3.1 | cueO | -
Iron (III) transport via ABC system (periplasm to cytoplasm) | ATP [cytosol] + Iron (Fe3+) [periplasm] + H2O [cytosol] => ADP [cytosol] + Iron (Fe3+) [cytosol] + H+ [cytosol] + Phosphate [cytosol] | several | 3.6.3.30 | - | -
Aerobactin reductase | 2 Aerobactin + Reduced FMN => 2 Aerobactin minus Fe3 + 2 Fe2+ + FMN + 2 H+ | cytosol | - | - | -
Aerobactin reductase | 2 Aerobactin + Reduced riboflavin => 2 Aerobactin minus Fe3 + 2 Fe2+ + 2 H+ + Riboflavin | cytosol | - | - | -
Aerobactin Fe-loading reaction (spontaneous) | Aerobactin minus Fe3 + Iron (Fe3+) => Aerobactin | extracellular space | - | none (spontaneous) | -
Chloride transport out via proton antiport (2:1) (periplasm) | 2 Chloride [periplasm] + H+ [cytosol] => 2 Chloride [cytosol] + H+ [periplasm] | several | - | clcA or clcB | -
Coprogen(Fe(III)) reductase | 2 Coprogen + FADH2 => 2 Coprogen unloaded (no Fe(III)) + FAD + 2 Fe2+ + 2 H+ | cytosol | - | - | -
Coprogen unloaded secretion | Coprogen unloaded (no Fe(III)) [cytosol] + H+ [periplasm] => Coprogen unloaded (no Fe(III)) [periplasm] + H+ [cytosol] | several | - | - | -
Coprogen unloaded secretion (extracellular) | Coprogen unloaded (no Fe(III)) [periplasm] + H+ [periplasm] => Coprogen unloaded (no Fe(III)) [extracellular space] + H+ [cytosol] | several | - | - | -
Coprogen Fe-loading reaction (spontaneaous) | Coprogen unloaded (no Fe(III)) + Iron (Fe3+) => Coprogen | extracellular space | - | none (spontaneous) | -
Coprogen(Fe(III)) reductase | 2 Coprogen + Reduced FMN => 2 Coprogen unloaded (no Fe(III)) + 2 Fe2+ + FMN + 2 H+ | cytosol | - | - | -
Coprogen(Fe(III)) reductase | 2 Coprogen + Reduced riboflavin => 2 Coprogen unloaded (no Fe(III)) + 2 Fe2+ + 2 H+ + Riboflavin | cytosol | - | - | -
Copper (Cu +1) ABC transporter (periplasm) | ATP [cytosol] + Cu+ [cytosol] + H2O [cytosol] => ADP [cytosol] + Cu+ [periplasm] + H+ [cytosol] + Phosphate [cytosol] | several | 3.6.3.54 | copA | -
Cuprous Oxidase (Cu+1) | 4 Cu+ + 4 H+ + O2 => 4 Copper + 2 H2O | periplasm | 1.16.3 | cueO | -
Copper transport in via permease (no H+) | Copper [periplasm] => Copper [cytosol] | several | - | ygiE | -
Copper (Cu+2) ABC transporter (periplasm) | ATP [cytosol] + Copper [cytosol] + H2O [cytosol] => ADP [cytosol] + Copper [periplasm] + H+ [cytosol] + Phosphate [cytosol] | several | 3.6.3.4 | zntA | -
Cyanide sulfurtransferase (periplasmic) | Hydrogen cyanide + Thiosulfate => H+ + Sulfite + Thiocyanate | periplasm | 2.8.1.1 | pspE | -
FMNH2-dependent monooxygenase (butanesulfonate) | Butanesulfonate + Reduced FMN + O2 => Butanal + FMN + H2O + H+ + Sulfite | cytosol | 1.14.14.5 | ssuD | -
FMNH2-dependent monooxygenase (sulfoacetate) | Reduced FMN + O2 + Sulfoacetate => FMN + Glyoxylate + H2O + H+ + Sulfite | cytosol | - | ssuD | -
Ferric 2,3-dihydroxybenzoylserine transport via ABC system (periplasm) | ATP [cytosol] + Ferric 2,3-dihydroxybenzoylserine [periplasm] + H2O [cytosol] => ADP [cytosol] + Ferric 2,3-dihydroxybenzoylserine [cytosol] + H+ [cytosol] + Phosphate [cytosol] | several | - | fepB and fepC and fepD and fepG | -
Release of Fe(III) from ferric 2,3-dihydroxybenzoylserine | Ferric 2,3-dihydroxybenzoylserine => 2,3-dihydroxybenzoylserine + Iron (Fe3+) | cytosol | - | - | -
Ferric-dicitrate transport via ABC system (periplasm) | ATP [cytosol] + Fe(III)hydroxamate [periplasm] + H2O [cytosol] => ADP [cytosol] + Fe(III)hydroxamate [cytosol] + H+ [cytosol] + Phosphate [cytosol] | several | - | fhuB and fhuC and fhuD | -
Fe(III)hydroxamate reductase | FADH2 + 2 Fe(III)hydroxamate => FAD + 2 Fe2+ + 2 Fe(III)hydoxamate, unloaded + 2 H+ | cytosol | - | - | -
Fe(III)hydroxamate unloaded secretion | Fe(III)hydoxamate, unloaded [cytosol] + H+ [periplasm] => Fe(III)hydoxamate, unloaded [periplasm] + H+ [cytosol] | several | - | - | -
Fe(III)hydroxamate unloaded secretion (extracellular) | Fe(III)hydoxamate, unloaded [periplasm] + H+ [periplasm] => Fe(III)hydoxamate, unloaded [extracellular space] + H+ [cytosol] | several | - | - | -
Fe(III) hydroxamate Fe-loading reaction (spontaneaous) | Iron (Fe3+) + Fe(III)hydoxamate, unloaded => Fe(III)hydroxamate | extracellular space | - | none (spontaneous) | -
Fe(III)hydroxamate reductase | 2 Fe(III)hydroxamate + Reduced FMN => 2 Fe2+ + 2 Fe(III)hydoxamate, unloaded + FMN + 2 H+ | cytosol | - | - | -
Fe(III)hydroxamate reductase | 2 Fe(III)hydroxamate + Reduced riboflavin => 2 Fe2+ + 2 Fe(III)hydoxamate, unloaded + 2 H+ + Riboflavin | cytosol | - | - | -
Ferrichrome transport via ABC system (periplasm) | ATP [cytosol] + Ferrichrome [periplasm] + H2O [cytosol] => ADP [cytosol] + Ferrichrome [cytosol] + H+ [cytosol] + Phosphate [cytosol] | several | 3.6.3.34 | fhuB and fhuC and fhuD | -
Ferrichrome reductase | FADH2 + 2 Ferrichrome => FAD + 2 Fe2+ + 2 Ferrichrome minus Fe(III) + 2 H+ | cytosol | - | - | -
Ferrichrome (minus Fe) secretion (to periplasm) | Ferrichrome minus Fe(III) [cytosol] + H+ [periplasm] => Ferrichrome minus Fe(III) [periplasm] + H+ [cytosol] | several | - | - | -
Ferrichrome (minus Fe) secretion (to extracellular) | Ferrichrome minus Fe(III) [periplasm] + H+ [periplasm] => Ferrichrome minus Fe(III) [extracellular space] + H+ [cytosol] | several | - | - | -
Ferrichrome Fe(III)-loading reaction (spontaneous) | Iron (Fe3+) + Ferrichrome minus Fe(III) => Ferrichrome | extracellular space | - | none (spontaneous) | -
Ferrichrome reductase | 2 Ferrichrome + Reduced FMN => 2 Fe2+ + 2 Ferrichrome minus Fe(III) + FMN + 2 H+ | cytosol | - | - | -
Ferrichrome reductase | 2 Ferrichrome + Reduced riboflavin => 2 Fe2+ + 2 Ferrichrome minus Fe(III) + 2 H+ + Riboflavin | cytosol | - | - | -
FMNH2-dependent monooxygenase | Reduced FMN + Isethionic acid + O2 => FMN + Glycolaldehyde + H2O + H+ + Sulfite | cytosol | 1.14.14.5 | ssuD | -
FMNH2-dependent monooxygenase (methanesulfonate) | Reduced FMN + Methanesulfonate + O2 => Formaldehyde + FMN + H2O + H+ + Sulfite | cytosol | 1.14.14.34, 1.14.14.5 | ssuD | -
FMNH2-dependent monooxygenase (ethanesulfonate) | Ethanesulfonate + Reduced FMN + O2 => Acetaldehyde + FMN + H2O + H+ + Sulfite | cytosol | - | ssuD | -
Calcium (Ca+2) transport out via proton antiport (periplasm) | Calcium [cytosol] + H+ [periplasm] => Calcium [periplasm] + H+ [cytosol] | several | - | chaA | -
Calcium / sodium antiporter (1:1) | Calcium [cytosol] + Sodium [periplasm] <=> Calcium [periplasm] + Sodium [cytosol] | several | - | yrbG | -
Fe-enterobactin transport via ABC system (periplasm) | ATP [cytosol] + Fe-enterobactin [periplasm] + H2O [cytosol] => ADP [cytosol] + Fe-enterobactin [cytosol] + H+ [cytosol] + Phosphate [cytosol] | several | 3.6.3.34 | fepB and fepC and fepD and fepG | -
Enterochelin Esterase (Fe containing) | Fe-enterobactin + 3 H2O => 3 2,3-dihydroxybenzoylserine + Iron (Fe3+) + 3 H+ | cytosol | - | fes | -
Fe-enterobactin reduction (Fe(III)-unloading) | FADH2 + 2 Fe-enterobactin => 2 Enterochelin + FAD + 2 Fe2+ + 2 H+ | cytosol | - | - | -
Enterochelin Esterase | Enterochelin + 3 H2O => 3 2,3-dihydroxybenzoylserine + 3 H+ | cytosol | 3.1.1 | fes | -
Glycosyl transferase | Enterochelin + UDPglucose => Enterobactin monoglycosylated + H+ + UDP | cytosol | - | ECO111_1272 | -
Glycosyl transferase | Enterobactin monoglycosylated + UDPglucose => H+ + Salmochelin-S4 + UDP | cytosol | - | ECO111_1272 | -
Enterobactin hydrolase | Enterochelin + H2O => 2-3-dihydroxybenzoylserine trimer | cytosol | - | iroD or fes | -
Fe-enterobactin reduction (Fe(III)-unloading) | 2 Fe-enterobactin + Reduced FMN => 2 Enterochelin + 2 Fe2+ + FMN + 2 H+ | cytosol | - | - | -
Fe-enterobactin reduction (Fe(III)-unloading) | 2 Fe-enterobactin + Reduced riboflavin => 2 Enterochelin + 2 Fe2+ + 2 H+ + Riboflavin | cytosol | - | - | -
Enterochelin transport (secretion periplasm) | Enterochelin [periplasm] + H+ [periplasm] => Enterochelin [extracellular space] + H+ [cytosol] | several | - | tolC | -
Enterobactin Fe(III) binding (spontaneous) | Enterochelin + Iron (Fe3+) => Fe-enterobactin | extracellular space | - | none (spontaneous) | -
Ferroxamine transport via ABC system (periplasm) | ATP [cytosol] + Generic ferrioxamine-Fe-III [periplasm] + H2O [cytosol] => ADP [cytosol] + Generic ferrioxamine-Fe-III [cytosol] + H+ [cytosol] + Phosphate [cytosol] | several | - | fhuB and fhuC and fhuD | -
Ferroxamine reductase | FADH2 + 2 Generic ferrioxamine-Fe-III => FAD + 2 Fe2+ + 2 Ferroxamine minus Fe(3) + 2 H+ | cytosol | - | fhuF | -
Ferroxamine (minus Fe3) secretion (to periplasm) | Ferroxamine minus Fe(3) [cytosol] + H+ [periplasm] => Ferroxamine minus Fe(3) [periplasm] + H+ [cytosol] | several | - | - | -
Ferroxamine (minus Fe3) secretion (to extracellular) | Ferroxamine minus Fe(3) [periplasm] + H+ [periplasm] => Ferroxamine minus Fe(3) [extracellular space] + H+ [cytosol] | several | - | - | -
Ferroxamine Fe3-loading reaction (spontaneous) | Iron (Fe3+) + Ferroxamine minus Fe(3) => Generic ferrioxamine-Fe-III | extracellular space | - | none (spontaneous) | -
Ferroxamine reductase | 2 Generic ferrioxamine-Fe-III + Reduced FMN => 2 Fe2+ + 2 Ferroxamine minus Fe(3) + FMN + 2 H+ | cytosol | - | fhuF | -
Ferroxamine reductase | 2 Generic ferrioxamine-Fe-III + Reduced riboflavin => 2 Fe2+ + 2 Ferroxamine minus Fe(3) + 2 H+ + Riboflavin | cytosol | - | fhuF | -
Hydrogen sulfide oxidation | Hydrogen sulfide + 2 O2 => 2 H+ + Sulfate | cytosol | - | - | -
Mercury (Hg+2) ABC transporter (periplasm) | ATP [cytosol] + H2O [cytosol] + Mercury charged 2 [cytosol] => ADP [cytosol] + H+ [cytosol] + Mercury charged 2 [periplasm] + Phosphate [cytosol] | several | - | zntA | -
Mercury (Hg+2) transport out via proton antiport (periplasm) | H+ [periplasm] + Mercury charged 2 [cytosol] => H+ [cytosol] + Mercury charged 2 [periplasm] | several | - | fieF | -
Magnesium (Mg+2) transport in/out via proton antiport (periplasm) | 2 H+ [cytosol] + Magnesium [periplasm] <=> 2 H+ [periplasm] + Magnesium [cytosol] | several | - | - | -
Magnesium (+2) transport in via diffusion | Magnesium [periplasm] => Magnesium [cytosol] | several | - | corA | -
Magnesium (Mg+2) ABC transporter (ubtake, periplasm) | ATP [cytosol] + H2O [cytosol] + Magnesium [periplasm] => ADP [cytosol] + H+ [cytosol] + Magnesium [cytosol] + Phosphate [cytosol] | several | 3.6.3.2 | mgtA | -
Molybdate transport via ABC system (periplasm) | ATP [cytosol] + H2O [cytosol] + Molybdate [periplasm] => ADP [cytosol] + H+ [cytosol] + Molybdate [cytosol] + Phosphate [cytosol] | several | 3.6.3.29 | (modA and modB and modC) or (cysA and cysU and cysW and sbp) or (cysA and cysP and cysU and cysW) | -
Nitrious oxide transport (diffusion) | Nitrous oxide [periplasm] <=> Nitrous oxide [cytosol] | several | - | none (spontaneous) | -
Sodium proton antiporter (H:NA is 1.5) (periplasm) | 3 H+ [periplasm] + 2 Sodium [cytosol] => 3 H+ [cytosol] + 2 Sodium [periplasm] | several | - | nhaB | -
Sodium proton antiporter (H:NA is 2) (periplasm) | 2 H+ [periplasm] + Sodium [cytosol] => 2 H+ [cytosol] + Sodium [periplasm] | several | - | nhaA | -
Sodium transport out via proton antiport (cytoplasm to periplasm) | H+ [periplasm] + Sodium [cytosol] => H+ [cytosol] + Sodium [periplasm] | several | - | cmr or chaA | -
NO transport (diffusion) | Nitric oxide [periplasm] <=> Nitric oxide [cytosol] | several | - | none (spontaneous) | -
Ammonia reversible transport (periplasm) | Ammonium [periplasm] <=> Ammonium [cytosol] | several | - | amtB (can also be spontaneous) | -
O2 transport via diffusion (periplasm) | O2 [periplasm] <=> O2 [cytosol] | several | - | none (spontaneous) | -
Selenate transport via proton symport (periplasm) | 2 H+ [periplasm] + Selenate [periplasm] => 2 H+ [cytosol] + Selenate [cytosol] | several | - | cysA and cysP and cysU and cysW | -
Sulfate transport via ABC system (periplasm) | ATP [cytosol] + H2O [cytosol] + Sulfate [periplasm] => ADP [cytosol] + H+ [cytosol] + Phosphate [cytosol] + Sulfate [cytosol] | several | 3.6.3.25 | (cysA and cysP and cysU and cysW) or (modA and modB and modC) or (cysA and cysU and cysW and sbp) | -
Selenite transport via proton symport (periplasm) | H+ [periplasm] + Selenite [periplasm] => H+ [cytosol] + Selenite [cytosol] | several | - | cysA and cysP and cysU and cysW | -
Selenate glutathione reductase | 4 Reduced glutathione + 2 H+ + Selenite => Selenodiglutathione + Oxidized glutathione + 3 H2O | cytosol | - | - | -
Selenate glutathione reductase II | Selenodiglutathione + H+ + NADPH => Glutathiolselenolate + Reduced glutathione + NADP+ | cytosol | - | - | -
Selenate glutathione reductase III | Glutathiolselenolate + NADPH => Reduced glutathione + NADP+ + Selenide | cytosol | - | - | -
Arsenate reductase | Arsenate + 2 Reduced glutathione => Arsenite + Oxidized glutathione + H2O | cytosol | 1.20.4.1 | arsC and grxB | -
SO2 transport via diffusion (periplasm) | Sulfur dioxide [periplasm] <=> Sulfur dioxide [cytosol] | several | - | none (spontaneous) | -
Sulfate transport in via proton symport (periplasm to cytoplasm) | H+ [periplasm] + Sulfate [periplasm] => H+ [cytosol] + Sulfate [cytosol] | several | - | ychM | -
Thiosulfate transport via ABC system (periplasm) | ATP [cytosol] + H2O [cytosol] + Thiosulfate [periplasm] => ADP [cytosol] + H+ [cytosol] + Phosphate [cytosol] + Thiosulfate [cytosol] | several | 3.6.3.25 | (cysA and cysP and cysU and cysW) or (cysA and cysU and cysW and sbp) | -
Tungstate transport via ABC system (periplasm) | ATP [cytosol] + H2O [cytosol] + Tungstate [periplasm] => ADP [cytosol] + H+ [cytosol] + Phosphate [cytosol] + Tungstate [cytosol] | several | 3.6.3.55 | modA and modB and modC | -
Phosphate reversible transport via symport (periplasm) | H+ [periplasm] + Phosphate [periplasm] <=> H+ [cytosol] + Phosphate [cytosol] | several | - | pitB or pitA | -
Phosphate transport via ABC system (uptake, periplasm) | ATP [cytosol] + H2O [cytosol] + Phosphate [periplasm] => ADP [cytosol] + H+ [cytosol] + 2 Phosphate [cytosol] | several | 3.6.3.27 | pstA and pstB and pstC and pstS | -
Salmochelin S4 Fe III binding spontaneous | Iron (Fe3+) + Salmochelin-S4 => Salmochelin-S4-Fe-III | extracellular space | - | none (spontaneous) | -
Salmochelin s2 Fe III sequestration | Iron (Fe3+) + Salmochelin-S2 => Salmochelin-S2-Fe-III | extracellular space | - | none (spontaneous) | -
Salmochelin S4 Fe III transport via ABC system periplasm | ATP [cytosol] + H2O [cytosol] + Salmochelin-S4-Fe-III [periplasm] => ADP [cytosol] + H+ [cytosol] + Phosphate [cytosol] + Salmochelin-S4-Fe-III [cytosol] | several | - | fepB and fepC and fepD and fepG | -
Salmochelin S4 Fe III reduction Fe III unloading | Reduced FMN + 2 Salmochelin-S4-Fe-III => 2 Fe2+ + FMN + 2 H+ + 2 Salmochelin-S4 | cytosol | - | iroD | -
Salmochelin S4 Fe III reduction Fe III unloading | Reduced riboflavin + 2 Salmochelin-S4-Fe-III => 2 Fe2+ + 2 H+ + Riboflavin + 2 Salmochelin-S4 | cytosol | - | iroD | -
Salmochelin S4 Fe III reduction Fe III unloading | FADH2 + 2 Salmochelin-S4-Fe-III => FAD + 2 Fe2+ + 2 H+ + 2 Salmochelin-S4 | cytosol | - | iroD | -
Salmochelin s2 Fe III transport via ABC system periplasm | ATP [cytosol] + H2O [cytosol] + Salmochelin-S2-Fe-III [periplasm] => ADP [cytosol] + H+ [cytosol] + Phosphate [cytosol] + Salmochelin-S2-Fe-III [cytosol] | several | - | fepB and fepC and fepD and fepG | -
Salmochelin s2 Fe III reduction and offloading | FADH2 + 2 Salmochelin-S2-Fe-III => FAD + 2 Fe2+ + 2 H+ + 2 Salmochelin-S2 | cytosol | - | iroD | -
Salmochelin s2 hydrolase | H2O + Salmochelin-S2 => Salmochelin-S1 + Salmochelin-SX | cytosol | - | iroD | -
Salmochelin s1 hydrolase | H2O + Salmochelin-S1 => 2,3-dihydroxybenzoylserine + Salmochelin-SX | cytosol | - | iroD | -
Salmochelin s2 Fe III reduction and offloading | Reduced FMN + 2 Salmochelin-S2-Fe-III => 2 Fe2+ + FMN + 2 H+ + 2 Salmochelin-S2 | cytosol | - | iroD | -
Salmochelin s2 Fe III reduction and offloading | Reduced riboflavin + 2 Salmochelin-S2-Fe-III => 2 Fe2+ + 2 H+ + Riboflavin + 2 Salmochelin-S2 | cytosol | - | iroD | -
Cadmium (Cd+2) ABC transporter (periplasm) | ATP [cytosol] + Cadmium [cytosol] + H2O [cytosol] => ADP [cytosol] + Cadmium [periplasm] + H+ [cytosol] + Phosphate [cytosol] | several | 3.6.3.46, 3.6.3.3 | zntA | -
Cadmium (+2) transport in via permease (no H+) | Cadmium [periplasm] => Cadmium [cytosol] | several | - | ygiE | -
Cadmium (Cd+2) transport out via proton antiport (periplasm) | Cadmium [cytosol] + H+ [periplasm] => Cadmium [periplasm] + H+ [cytosol] | several | - | fieF or zitB | -
Cobalt (Co+2) ABC transporter (periplasm) | ATP [cytosol] + Co2+ [cytosol] + H2O [cytosol] => ADP [cytosol] + Co2+ [periplasm] + H+ [cytosol] + Phosphate [cytosol] | several | - | zntA | -
Cobalt transport in via permease (no H+) | Co2+ [periplasm] => Co2+ [cytosol] | several | - | ygiE or corA | -
Cobalt (Co+2) transport out via proton antiport (periplasm) | Co2+ [cytosol] + H+ [periplasm] => Co2+ [periplasm] + H+ [cytosol] | several | - | zitB or fieF | -
Potassium ABC transporter (periplasm) | ATP [cytosol] + H2O [cytosol] + Potassium [periplasm] => ADP [cytosol] + H+ [cytosol] + Potassium [cytosol] + Phosphate [cytosol] | several | 3.6.3.10, 3.6.3.12 | kdpA and kdpB and kdpC | -
Potassium transport out via proton antiport (periplasm) | H+ [periplasm] + Potassium [cytosol] => H+ [cytosol] + Potassium [periplasm] | several | - | chaA or cmr or kefB or kefC | -
Potassium transport in via proton symport (periplasm) | H+ [periplasm] + Potassium [periplasm] => H+ [cytosol] + Potassium [cytosol] | several | - | (sapD and trkA and trkH) or kch or trkD | -
Manganese (Mn+2) transport out via proton antiport (periplasm) | H+ [periplasm] + Manganese [cytosol] => H+ [cytosol] + Manganese [periplasm] | several | - | fieF or zitB | -
Manganese transport in via permease (no H+) | Manganese [periplasm] => Manganese [cytosol] | several | - | ygiE | -
Nickle (Ni+2) ABC transporter (periplasm) | ATP [cytosol] + H2O [cytosol] + Nickel [cytosol] => ADP [cytosol] + H+ [cytosol] + Nickel [periplasm] + Phosphate [cytosol] | several | 3.6.3.24 | zntA | -
Nickel (+2) transport in via permease (no H+) | Nickel [periplasm] => Nickel [cytosol] | several | - | corA | -
Nickle (Ni+2) transport out via proton antiport (periplasm) | H+ [periplasm] + Nickel [cytosol] => H+ [cytosol] + Nickel [periplasm] | several | - | fieF or zitB | -
Nickel transport via ABC system (uptake, periplasm) | ATP [cytosol] + H2O [cytosol] + Nickel [periplasm] => ADP [cytosol] + H+ [cytosol] + Nickel [cytosol] + Phosphate [cytosol] | several | 3.6.3.24 | (nikA and nikB and nikC and nikD and nikE) or mgtA | -
Nitrite transport in via proton symport, reversible (periplasm) | H+ [periplasm] + Nitrite [periplasm] <=> H+ [cytosol] + Nitrite [cytosol] | several | - | nirC or narK | -
Nitrate transport in via nitrite antiport (periplasm) | Nitrite [cytosol] + Nitrate [periplasm] => Nitrite [periplasm] + Nitrate [cytosol] | several | - | narK | -
Zinc (Zn+2) ABC transporter, efflux (periplasm) | ATP [cytosol] + H2O [cytosol] + Zinc [cytosol] => ADP [cytosol] + H+ [cytosol] + Phosphate [cytosol] + Zinc [periplasm] | several | 3.6.3.5 | zntA | -
Zinc transport in via permease (no H+) | Zinc [periplasm] => Zinc [cytosol] | several | - | ygiE | -
Zinc (Zn+2) transport out via proton antiport (periplasm) | H+ [periplasm] + Zinc [cytosol] => H+ [cytosol] + Zinc [periplasm] | several | - | fieF or zitB | -
Zinc (Zn+2) transport via ABC system (periplasm) | ATP [cytosol] + H2O [cytosol] + Zinc [periplasm] => ADP [cytosol] + H+ [cytosol] + Phosphate [cytosol] + Zinc [cytosol] | several | 3.6.3.5 | znuA and znuB and znuC | -

Genes: cusC, cusF, cusB, cusA, zntA, fieF, zitB, ygiE, clcA, clcB, corA, cueO, copA, pspE, arsC, grxB, fes, ssuD, feoB, mntH, fepB, fepC, fepD, fepG, fhuB, fhuC, fhuD, chaA, tolC, fhuF, yrbG, kdpA, kdpB, kdpC, sapD, trkA, trkH, kch, trkD, cmr, kefB, kefC, mgtA, modA, modB, modC, cysA, cysU, cysW, sbp, cysP, nhaB, nhaA, amtB, nikA, nikB, nikC, nikD, nikE, nirC, narK, ychM, pitB, pitA, ECO111_1272, znuA, znuB, znuC, pstA, pstB, pstC, pstS, iroD